Analysis of Amino Acids in the Roots of Tamarix ramosissima by Application of Exogenous Potassium (K+) under NaCl Stress
Analysis of Amino Acids in the Roots of Tamarix ramosissima by Application of Exogenous Potassium (K+) under NaCl Stress. Yahui Chen, et al. Int J Mol Sci. 2022 Aug;23(16):9331. PMC9409283, F2

Analysis of the arginine and proline metabolic pathway: The changes in the annotated expression levels of DEGs and differential metabolites in the arginine and proline metabolic pathway, and the regulatory relationship between DEGs and differential metabolites in the 200 mM NaCl 48 h vs. 200 mM NaCl + 10 mM KCl 48 h and 200 mM NaCl 168 h vs. 200 mM NaCl + 10 mM KCl 168 h comparison groups. Note—Black: gene expression level is downregulated, metabolites are degraded; red: gene expression level is upregulated, metabolites are accumulated.

Automatic matches of the figure's words to Homo sapiens gene names (unchecked): ADM, HEY, CAT, OCM, TH
